Pathway figure: Double strand break chromatin stability mechanisms
Paper: Clinically Applicable Inhibitors Impacting Genome Stability. Anu Prakash, et al. Molecules. 2018 May;23(5):1166. PMC6100577, F3
Automatic matches of the figure's words to Homo sapiens gene names (unchecked): PARP1, PARP2, ATM, MDC1, RNF8, BARD1, RNF168, BLM, CDC25A, EXO1, CDC25C, CDK1, LIG3, LIG1, MDM2

Caption: Overview of double strand break chromatin stability mechanisms. (A) Brief schematic of NHEJ (Non-Homologous End Joining) pathway; (B) Brief schematic of HR (Homologous Recombination) pathway; (C) Cell cycle related genome stability mechanisms. Key points where inhibitors can be used to disrupt the pathways are indicated.
